Caption: The ICE-CBF-COR response pathway to cold stress initiates at the plasma membrane to plant cold tolerance. Cold sensors localized in the plasma membrane sense cold stress and an influx of Ca2+ ions trigger the calcium downstream effector, CRLKs in the calcium response channel. Consecutively, triggering the MAPK cascade, through the activities of MPK3/6, and directly inhibiting the ICE2 and/or activating the CBF genes through the CAMTA3. Resulting in enhanced expression of COR genes and cold tolerance. Another receptor, RLK phosphorylates the 14-3-3, stabilizing it for translocation into the nucleus, and inhibiting the CBF transcripts expression. Hormonal responses in the ethylene, BR, and JA hormones directly enhance the expression of CBFs through triggering various TFs. The ICE genes are further phosphorylated through several PTMs to regulate the expression of CBFs, sequentially regulating the expression of COR genes and cold stress response.
Paper: ICE-CBF-COR Signaling Cascade and Its Regulation in Plants Responding to Cold Stress. Delight Hwarari, et al. Int J Mol Sci. 2022 Feb;23(3):1549. PMC8835792, F4
Pathway figure: ICE-CBF-COR Signaling Cascade and Its Regulation in Plants Responding to Cold Stress
